Carnitine
Mus musculus, Comparative Toxicogenomics Database, MeSH D002331

Carnitine results in increased expression of mRNA:
- Gdf9, Gja1, Gja4, Has2 (PMID 37863343)

Carnitine results in decreased expression of mRNA:
- Slc22a5 (PMID 30465787)

Carnitine results in decreased expression of protein:
- Slc22a5 (PMID 30465787)

Interactions in context:
- Carnitine inhibits the reaction [nickel chloride results in decreased expression of COX1 mRNA] (PMID 21419151)
- Carnitine inhibits the reaction [Cyclophosphamide results in decreased expression of GDF9 mRNA] (PMID 37863343)
- Carnitine inhibits the reaction [Cyclophosphamide results in decreased expression of GJA1 mRNA] (PMID 37863343)
- Carnitine inhibits the reaction [Cyclophosphamide results in decreased expression of GJA4 mRNA] (PMID 37863343)
- Carnitine inhibits the reaction [Cyclophosphamide results in decreased expression of HAS2 mRNA] (PMID 37863343)
- Carnitine inhibits the reaction [Gentamicins results in increased expression of HRK mRNA] (PMID 16239342)
- Carnitine inhibits the reaction [Gentamicins results in increased expression of HRK protein] (PMID 16239342)
- IDH2 protein mutant form results in increased abundance of Carnitine (PMID 27469509)
- Triazines inhibits the reaction [IDH2 protein mutant form results in increased abundance of Carnitine] (PMID 27469509)
- INS1 protein results in decreased uptake of Carnitine (PMID 28298333)
- Carnitine inhibits the reaction [Doxorubicin results in increased activity of LDHA protein] (PMID 37453608)
- LEPR affects the abundance of Carnitine (PMID 20567778)
- Carnitine inhibits the reaction [nickel chloride results in decreased expression of ND6 mRNA] (PMID 21419151)
- Carnitine inhibits the reaction [Cyclophosphamide results in increased expression of SIRT3 mRNA] (PMID 37863343)
- Acetylcarnitine inhibits the reaction [SLC22A27 protein alternative form results in increased uptake of Carnitine] (PMID 20332632)
- Betaine inhibits the reaction [SLC22A27 protein alternative form results in increased uptake of Carnitine] (PMID 20332632)
- Carnitine analog inhibits the reaction [SLC22A27 protein alternative form results in increased uptake of Carnitine] (PMID 20332632)
- Choline inhibits the reaction [SLC22A27 protein alternative form results in increased uptake of Carnitine] (PMID 20332632)
- Cimetidine inhibits the reaction [SLC22A27 protein alternative form results in increased uptake of Carnitine] (PMID 20332632)
- Corticosterone inhibits the reaction [SLC22A27 protein alternative form results in increased uptake of Carnitine] (PMID 20332632)
- Cyclic AMP inhibits the reaction [SLC22A27 protein alternative form results in increased uptake of Carnitine] (PMID 20332632)
- estrone sulfate inhibits the reaction [SLC22A27 protein alternative form results in increased uptake of Carnitine] (PMID 20332632)
- octanoylcarnitine inhibits the reaction [SLC22A27 protein alternative form results in increased uptake of Carnitine] (PMID 20332632)
- Salicylic Acid inhibits the reaction [SLC22A27 protein alternative form results in increased uptake of Carnitine] (PMID 20332632)
- SLC22A27 protein alternative form results in increased uptake of Carnitine (PMID 20332632)
- Tetraethylammonium inhibits the reaction [SLC22A27 protein alternative form results in increased uptake of Carnitine] (PMID 20332632)
- tetramethylammonium inhibits the reaction [SLC22A27 protein alternative form results in increased uptake of Carnitine] (PMID 20332632)
- Carnitine inhibits the reaction [SLC22A5 protein results in increased abundance of and results in increased localization of Doxorubicin] (PMID 37453608)
- SLC22A8 protein results in increased transport of Carnitine (PMID 15100168)

Effects on cell and tissue processes:
- [Glucose affects amide metabolic process] which results in decreased abundance of Carnitine, in Islets of Langerhans (PMID 40638403)
- [[Glucose co-treated with imeglimin] affects amide metabolic process] which results in decreased abundance of Carnitine, in Islets of Langerhans (PMID 40638403)
- [[sodium arsenate results in increased abundance of Arsenic] which affects amine metabolic process] which affects the abundance of Carnitine, in Serum (PMID 37759824)
- Carnitine inhibits the reaction [Acrylamide results in increased apoptotic process], in Spleen (PMID 29168405)
- [Olanzapine results in decreased carnitine biosynthetic process] which results in decreased abundance of Carnitine, in Liver (PMID 31437515)
- [Doxorubicin affects carnitine metabolic process] which affects the abundance of Carnitine, in Serum (PMID 36587877)
- [Doxorubicin affects carnitine metabolic process] which results in increased abundance of Carnitine, in Heart (PMID 36100043)
- [[Dronabinol co-treated with enterotoxin B, staphylococcal] affects carnitine metabolic process] which affects the abundance of Carnitine, in Serum (PMID 32872332)
- [enilconazole affects carnitine metabolic process] which results in decreased abundance of Carnitine, in Blood (PMID 36150497)
- [procymidone affects carnitine metabolic process] which results in decreased abundance of Carnitine, in Blood (PMID 36764477)
- [procymidone affects carnitine metabolic process] which results in increased abundance of Carnitine, in Blood (PMID 33246813)
- [[tetrachloroisophthalonitrile co-treated with procymidone] affects carnitine metabolic process] which results in increased abundance of Carnitine, in Blood (PMID 33246813)
- [AICA ribonucleotide results in decreased carnitine transmembrane transport] which results in decreased uptake of Carnitine, in Muscle, Skeletal, Myoblasts, Cell Line (PMID 28298333)
- [Berberine results in decreased carnitine transmembrane transport] which results in decreased uptake of Carnitine, in Muscle, Skeletal, Myoblasts, Cell Line (PMID 28298333)
- [Caffeine results in decreased carnitine transmembrane transport] which results in decreased uptake of Carnitine, in Muscle, Skeletal, Myoblasts, Cell Line (PMID 28298333)
- [Calcimycin results in decreased carnitine transmembrane transport] which results in decreased uptake of Carnitine, in Muscle, Skeletal, Myoblasts, Cell Line (PMID 28298333)
- dorsomorphin inhibits the reaction [[Caffeine results in decreased carnitine transmembrane transport] which results in decreased uptake of Carnitine], in Muscle, Skeletal, Myoblasts, Cell Line (PMID 28298333)
- [Rotenone results in decreased carnitine transmembrane transport] which results in decreased uptake of Carnitine, in Muscle, Skeletal, Myoblasts, Cell Line (PMID 28298333)
- [Sodium Azide results in decreased carnitine transmembrane transport] which results in decreased uptake of Carnitine, in Muscle, Skeletal, Myoblasts, Cell Line (PMID 28298333)
- [Olanzapine results in decreased carnitine transport] which results in decreased uptake of Carnitine analog, in Hepatocytes, Cells, Cultured (PMID 31437515)
- Carnitine inhibits the reaction [Clozapine results in increased cholesterol biosynthetic process], in Liver (PMID 30465787)
- Carnitine inhibits the reaction [[Olanzapine results in decreased fatty acid beta-oxidation] which results in decreased abundance of 3-Hydroxybutyric Acid], in Liver, Mitochondria (PMID 31437515)
- Carnitine inhibits the reaction [[Acrylamide affects glutathione metabolic process] which results in decreased abundance of Glutathione], in Thymus Gland (PMID 29168405)
- Carnitine inhibits the reaction [Clozapine results in increased lipid biosynthetic process], in Liver (PMID 30465787)
- Carnitine inhibits the reaction [[Acrylamide affects lipid catabolic process] which results in increased abundance of Malondialdehyde], in Thymus Gland (PMID 29168405)
- Carnitine inhibits the reaction [[Acrylamide affects lipid catabolic process] which results in increased abundance of Malondialdehyde], in Spleen (PMID 29168405)
- Carnitine inhibits the reaction [Olanzapine results in increased lipid droplet formation], in Hepatocytes (PMID 31437515)
- Carnitine inhibits the reaction [Acrylamide affects lymphocyte homeostasis], in Blood (PMID 29168405)
- Carnitine results in decreased positive regulation of cellular response to heat, in Sertoli Cells, Cell Line (PMID 26165742)
- [Carnitine results in decreased positive regulation of cellular response to heat] which results in decreased expression of GJA1 mRNA, in Sertoli Cells, Cell Line (PMID 26165742)
- [Carnitine results in decreased positive regulation of cellular response to heat] which results in decreased expression of GJA1 protein, in Sertoli Cells, Cell Line (PMID 26165742)
- [Carnitine results in decreased positive regulation of cellular response to heat] which results in decreased expression of TJP1 mRNA, in Sertoli Cells, Cell Line (PMID 26165742)
- [Carnitine results in decreased positive regulation of cellular response to heat] which results in decreased expression of TJP1 protein, in Sertoli Cells, Cell Line (PMID 26165742)
- [Carnitine results in decreased positive regulation of cellular response to heat] which results in decreased expression of VIM mRNA, in Sertoli Cells, Cell Line (PMID 26165742)
- [Carnitine results in decreased positive regulation of cellular response to heat] which results in decreased expression of VIM protein, in Sertoli Cells, Cell Line (PMID 26165742)
- Carnitine inhibits the reaction [Acrylamide results in increased protein oxidation], in Thymus Gland (PMID 29168405)
- Carnitine inhibits the reaction [Acrylamide results in increased protein oxidation], in Spleen (PMID 29168405)
- Carnitine inhibits the reaction [[Cyclophosphamide affects reactive oxygen species metabolic process] which results in increased abundance of Reactive Oxygen Species], in Oocytes, Intracellular Space (PMID 37863343)
- [triptolide affects regulation of metabolic process] which results in decreased abundance of Carnitine, in Liver (PMID 32835833)
- [aristolochic acid I affects regulation of primary metabolic process] which results in decreased abundance of Carnitine, in Testis (PMID 31009690)
- Carnitine inhibits the reaction [Clozapine results in increased triglyceride biosynthetic process], in Liver (PMID 30465787)
- Carnitine inhibits the reaction [Olanzapine results in increased triglyceride biosynthetic process], in Liver (PMID 31437515)
